GPR82 (G protein-coupled receptor 82)
Signalling relations curated in SPIKE. Organism: Homo sapiens.

- Member of: Rhodopsin-delta (family)